Erythrocytes take up oxygen and release carbon dioxide

Organism: Homo sapiens
Source: Reactome R-HSA-1247673; GO: bicarbonate transport (GO:0015701)

Part of: O2/CO2 exchange in erythrocytes

Erythrocytes circulating through the capillaries of the lung must exchange carbon dioxide (CO2) for oxygen (O2) during their short (0.5-1 sec.) transit time in pulmonary tissue (Reviewed in Jensen 2004, Esbaugh and Tufts 2006, Boron 2010). CO2 bound as carbamate to the N-terminus of hemoglobin and protons (H+) bound to histidine residues in hemoglobin are released as hemoglobin (HbA) binds O2. Bicarbonate (HCO3-) present in plasma is taken up by erythrocytes via the band3 anion exchanger (AE1, SLC4A1) and combined with H+ by carbonic anhydrases I and II (CA1/CA2) to yield water and CO2 (Reviewed by Esbaugh and Tufts 2006). CO2 is passively transported out of the erythrocyte by AQP1 and RhAG. HCO3- in plasma is also directly dehydrated by extracellular carbonic anhydrase IV (CA4) present on endothelial cells lining the capillaries in the lung.
PMID: 19879980, 16679072, 15491402

Steps, following the curated links (steps without a link are placed after those that make their inputs):

Step 1: Haldane Effect
The binding of oxygen (O2) to hemoglobin (HbA) decreases the affinity of HbA for protons (H+) bound at histidine residues and carbon dioxide (CO2) bound chemically as a carbamate at the N-terminus of the HbA (Ferguson and Roughton 1934, Kernohan & Roughton 1968, Klocke 1973, Morrow et al. 1973, Morrow et al. 1976, Tazawa et al. 1983, Kraan & Rispens 1985, Doyle et al. 1987, Mertzlufft & Brandt 1989, Kalhoff et al.1994, Dash & Bassingthwaighte 2010, reviewed in Jensen 2004). This property of HbA is known as the Haldane Effect and facilitates the exchange of CO2 for O2 in the lungs.
Reaction: 4 O2 + Protonated Carbamino DeoxyHbA → OxyHbA + 4 CO2 + 4 H+
Compartment: cytosol
Where:
  Protonated Carbamino DeoxyHbA = complex of 2 Protonated Carbamino Hemoglobin alpha:ferroheme b, 2 Protonated Carbamino Hemoglobin beta: ferroheme b
  Protonated Carbamino Hemoglobin alpha:ferroheme b = complex of ferroheme, CO-H+-HBA1
  ferroheme = ferroheme b(2-)
  CO-H+-HBA1: with carboxylated residue at 2, protonated residue
  Protonated Carbamino Hemoglobin beta: ferroheme b = complex of ferroheme, CO-H+-HBB
  CO-H+-HBB: with carboxylated residue at 2, protonated residue
  OxyHbA = complex of 2 Hemoglobin beta:ferroheme b:oxygen, 2 Hemoglobin alpha:ferroheme b:oxygen
  Hemoglobin beta:ferroheme b:oxygen = complex of ferroheme, O2, HBB
  Hemoglobin alpha:ferroheme b:oxygen = complex of ferroheme, O2, HBA1
PMID: 3119859, 4203704, 16994616, 2506737, 4975618, 6417382, 3938604, 20162361, 1395, 4514311, 7541176
Leads to: step 5, step 4, step 3

Step 2: SLC4A1 exchanges cytosolic Cl- for extracellular HCO3-
The band 3 anion exchange protein (AE1, SLC4A1) exchanges chloride (Cl-) for bicarbonate (HCO3-) across the plasma membrane according to the concentration gradients of the anions (Knauf et al. 1996, Dahl et al. 2003). SLC4A1 may be part of a complex ("metabolon") with carbonic anhydrase II (CA2) which would facilitate the transport of HCO3- (Sterling et al. 2001).
Reaction: HCO3- [extracellular region] + Cl- [cytosol] → HCO3- [cytosol] + Cl- [extracellular region]
Enzyme or catalyst: SLC4A1 dimer [plasma membrane], solute:inorganic anion antiporter activity
Where:
  HCO3- = hydrogencarbonate
  SLC4A1 dimer = complex of 2 SLC4A1
PMID: 12933803, 11606574, 8972395
Leads to: step 3

Step 3: CA1:Zn2+,CA2:Zn2+ dehydrate HCO3- to CO2
Carbonic anhydrase I (CA1, Khalifah 1971, Pesando 1975, Simonsson et al. 1982, Ren & Lindskog 1992) and carbonic anhydrase II (CA2, Tibell et al. 1984, Jones & Shaw 1983, Ghannam et al. 1986) hydrate carbon dioxide (CO2) to yield bicarbonate (HCO3-) and a proton (H+). During the reaction a hydroxyl group bound by the zinc ion (Zn2+) attacks the CO2 molecule in the active site to directly form HCO3- (reviewed in Lindskog 1997). The HCO3- is displaced by water, which is then deprotonated by a histidine residue to recreate the Zn2+:hydroxyl group. Depending on the concentrations of reactants the reaction is reversible.
Reaction: HCO3- + H+ → CO2 + H2O
Compartment: cytosol
Enzyme or catalyst: CA1:Zn2+,CA2:Zn2+, carbonate dehydratase activity (EC 4.2.1.1)
Where:
  CA1:Zn2+,CA2:Zn2+ = any of CA1:Zn2+, CA2:Zn2+
  CA1:Zn2+ = complex of CA1, Zn2+
  CA2:Zn2+ = complex of CA2, Zn2+
PMID: 9336012, 6433979, 4994926, 6407977, 1554744, 234739, 3080418, 6819139
Leads to: step 5, step 4

Step 4: RHAG transports CO2 from cytosol to extracellular region
The Rhesus blood group type A glycoprotein (RhAG) passively transports carbon dioxide (CO2) across the plasma membrane according to the concentration gradient (Endeward et al. 2006, Endeward et al. 2008, Musa-Aziz et al. 2009).
Reaction: CO2 [cytosol] → CO2 [extracellular region]
Enzyme or catalyst: RHAG [plasma membrane], carbon dioxide transmembrane transporter activity
PMID: 19273840, 16563834, 17712059

Step 5: AQP1 tetramer transports CO2 from cytosol to extracellular region
Aquaporin-1 (AQP1) passively transports carbon dioxide (CO2) across the plasma membrane according to the concentration gradient (Nakhoul et al. 1998, Blank & Ehmke et al. 2003, Endeward et al. 2006, Musa-Aziz et al. 2009). The pore in AQP1 that conducts CO2 may be distinct from the pore that conducts water.
Reaction: CO2 [cytosol] → CO2 [extracellular region]
Enzyme or catalyst: AQP1 tetramer [plasma membrane], carbon dioxide transmembrane transporter activity
Where:
  AQP1 tetramer = complex of 4 AQP1
PMID: 19273840, 16563834, 9486145, 17012249, 12754312

Step 6: H+ + HCO3- -> H2O + CO2
Carbonic anhydrase IV (CA4) located on the extracellular face of the plasma membrane (Wistrand et al. 1999) dehydrates bicarbonate (HCO3--) to yield water and carbon dioxide (CO2) (Zhu & Sly 1990, Okayuma et al. 1992, Baird et al. 1997, Innocenti et al. 2004, reviewed in Lindskog 1997). Depending on the concentrations of reactants the reaction is reversible.
Reaction: HCO3- + H+ → CO2 + H2O
Compartment: extracellular region
Enzyme or catalyst: CA4:Zn2+ [plasma membrane], carbonate dehydratase activity (EC 4.2.1.1)
Where:
  CA4:Zn2+ = complex of Zn2+, N-seryl-glycosylphosphatidylinositolethanolamine-CA4
  N-seryl-glycosylphosphatidylinositolethanolamine-CA4: with N-seryl-glycosylphosphatidylinositolethanolamine at 284
PMID: 9336012, 9054574, 15501038, 1311094, 2111324, 10090333
Follows, from another pathway: SLC4A1 exchanges cytosolic HCO3- for extracellular Cl- (in Erythrocytes take up carbon dioxide and release oxygen)

Genes (8): AQP1, CA1, CA2, CA4, HBA1, HBB, RHAG, SLC4A1